# 3-methylbut-3-en-1-yl diphosphate phosphohydrolase
KEGG reaction R13127

Equation:
Isopentenyl diphosphate + H2O <=> Isopentenyl phosphate + Orthophosphate

Compounds:
  H2O (C00001, H2O)
  Orthophosphate (C00009, H3PO4)
  Isopentenyl diphosphate (C00129, C5H12O7P2)
  Isopentenyl phosphate (C20345, C5H11O4P)

Substrate-product pairs:
  Isopentenyl diphosphate / Isopentenyl phosphate (RC00002)

Enzymes:
  prenyl-diphosphate phosphatase (EC 3.6.1.76)

Cross-references:
  RHEA: 70506
